MNXR183965: ribosylpyrimidine nucleosidase

Reaction: D-ribose (MNXM1108051) + a pyrimidine nucleobase (MNXM79941) = Pyrimidine-Nucleosides (MNXM730853) + H2O (WATER)
Not balanced or not checked.
Compounds:
- D-ribose (MNXM1108051; chebi:47013), C5H10O5, charge 0, SMILES OC[C@H]1OC(O)[C@H](O)[C@@H]1O
- a pyrimidine nucleobase (MNXM79941; chebi:26432), C4HN2*4, charge 0, SMILES [*]C1=NC(=[*])NC([*])=C1[*]
- Pyrimidine-Nucleosides (MNXM730853; seedM:cpd28004), C5H8O3*2, charge 0, SMILES [*][C@@H]1[C@H](O)[C@@H](CO)O[C@H]1[*]
- H2O (WATER; mnx:WATER), H2O, charge 0, SMILES [H]O[H]
EC numbers: 3.2.2.8 (ribosylpyrimidine nucleosidase)

The same reaction in each source database:
- ModelSEED rxn41300: H2O + H+ + Pyrimidine-Nucleosides = D-Ribose + Pyrimidine-Bases
